RHEA:51492: all-trans-retinoate + reduced [NADPH--hemoprotein reductase] + O2 = all-trans-(4S)-hydroxyretinoate + oxidized [NADPH--hemoprotein reductase] + H2O + H(+)

Left side:
- all-trans-retinoate: CHEBI:35291; formula C20H27O2, charge -1; SMILES CC1=C(/C=C/C(C)=C/C=C/C(C)=C/C(=O)[O-])C(C)(C)CCC1
- reduced [NADPH--hemoprotein reductase]: GENERIC:11964; reactive part FMNH2 (CHEBI:57618)
- O2 [dioxygen]: CHEBI:15379; formula O2, charge 0; SMILES O=O
Right side:
- all-trans-(4S)-hydroxyretinoate [(S)-all-trans-4-hydroxyretinoate]: CHEBI:134185; formula C20H27O3, charge -1; SMILES CC1=C(/C=C/C(C)=C/C=C/C(C)=C/C(=O)[O-])C(C)(C)CC[C@@H]1O
- oxidized [NADPH--hemoprotein reductase]: GENERIC:11965; reactive part FMN (CHEBI:58210)
- H2O [water]: CHEBI:15377; formula H2O, charge 0; SMILES O
- H(+) [hydron]: CHEBI:15378; formula H, charge 1; SMILES [H+]
Reaction SMILES (left to right): CC1=C(/C=C/C(C)=C/C=C/C(C)=C/C(=O)[O-])C(C)(C)CCC1.CC1=C(C)C=C2C(=C1)NC1=C(NC(=O)NC1=O)N2C[C@H](O)[C@H](O)[C@H](O)COP(=O)([O-])[O-].O=O>>CC1=C(/C=C/C(C)=C/C=C/C(C)=C/C(=O)[O-])C(C)(C)CC[C@@H]1O.CC1=C(C)C=C2C(=C1)/N=C1/C(=O)[N-]C(=O)N=C1N2C[C@H](O)[C@H](O)[C@H](O)COP(=O)([O-])[O-].[H]O[H].[H+]
Status: approved, chemically balanced.
Gene Ontology function: GO:0062182 all-trans retinoic acid 4-hydrolase activity
Specific form of: all-trans-retinoate + reduced [NADPH--hemoprotein reductase] + O2 = all-trans-4-hydroxyretinoate + oxidized [NADPH--hemoprotein reductase] + H2O + H(+) (RHEA:51984)

Enzymes curated in Swiss-Prot (5 proteins, 5 organisms):
- Danio rerio (Zebrafish) (Brachydanio rerio): cyp26a1, Cytochrome P450 26A1 (P79739; physiological direction left-to-right; experimental; PMID:8939936)
- Gallus gallus (Chicken): CYP26A1, Cytochrome P450 26A1 (Q9PUB4; physiological direction left-to-right; experimental; PMID:10588879)
- Homo sapiens (Human): CYP26A1, Cytochrome P450 26A1 (O43174; physiological direction left-to-right; experimental; PMID:22020119)
- Mus musculus (Mouse): Cyp26a1, Cytochrome P450 26A1 (O55127; physiological direction left-to-right; experimental; PMID:9250660, PMID:9442090, PMID:15911617)
- Xenopus laevis (African clawed frog): cyp26a1, Cytochrome P450 26A1 (O93323; physiological direction left-to-right; by similarity)

Literature: PMID:23071109
